Non-coding RNA expression profile alteration leads to Fibroblast proliferation and differentiation
Key event relationship 2670, AOP-Wiki
Upstream event: Non-coding RNA expression profile alteration
Downstream event: Fibroblast proliferation and differentiation

Part of:
- Adverse outcome pathway of PM-induced respiratory toxicity (AOP 452)